A biochemical reaction

## Equation
alpha-L-Rhamnosyl-(1->3)-alpha-D-galactosyl-diphosphoundecaprenol + GDP-mannose <=> alpha-D-Mannosyl-(1->4)-alpha-L-rhamnosyl-(1->3)-alpha-D-galactosyl-diphosphoundecaprenol + GDP

## Compounds
  GDP (C00035, C10H15N5O11P2)
  GDP-mannose (C00096, C16H25N5O16P2)
  alpha-D-Mannosyl-(1->4)-alpha-L-rhamnosyl-(1->3)-alpha-D-galactosyl-diphosphoundecaprenol (C04724, C73H122O21P2)
  alpha-L-Rhamnosyl-(1->3)-alpha-D-galactosyl-diphosphoundecaprenol (C17959, C67H112O16P2)

## Substrate-product pairs
  GDP / GDP-mannose (RC00005)
  alpha-D-Mannosyl-(1->4)-alpha-L-rhamnosyl-(1->3)-alpha-D-galactosyl-diphosphoundecaprenol / alpha-L-Rhamnosyl-(1->3)-alpha-D-galactosyl-diphosphoundecaprenol (RC00049)

Name of this reaction: GDP-D-mannose:alpha-L-rhamnosyl-(1->3)-alpha-D-galactosyl-diphosphoundecaprenol D-mannosyltransferase
KEGG reaction R08858

## Enzymes
  (EC 2.4.1.-)
